Dopamine D2Rs have heterogeneous cellular localization and functions within the basal ganglia
Restructuring of basal ganglia circuitry and associated behaviors triggered by low striatal D2 receptor expression: implications for substance use disorders. L. K. Dobbs, et al. Genes Brain Behav. 2017 Jan;16(1):56-70. PMC5243158, F1

Dopamine D2Rs have heterogeneous cellular localization and functions within the basal ganglia. Schematic diagram depicting D2R localization to indirect‐pathway medium spiny neurons (iMSNs, coral), dopamine terminals emanating from the midbrain dopamine neurons (DA, blue), cholinergic interneurons (CIN, purple) and glutamatergic cortical inputs (brown). Grey boxes containing numbers 1‐7 correspond to the different cellular effects that have been attributed, thus far, to D2R activation and signaling on that specific cell type. * indicates disparate findings in the literature. dMSN, direct pathway medium spiny neuron; GP, globus pallidus; VP, ventral pallidum.
